RAB35: innate immunity interactions
Curated in InnateDB. Organism: Homo sapiens.

RAB35 interacts with POLR2F (transcriptional regulation; RAB35 dna). chromatin immunoprecipitation assay, lymphocyte, Burkitt lymphoma cell line, PMID 23994473
Ubiquitination reaction involving RAB35 and UBB (ubiquitination reaction). deubiquitinase assay, T cell, T-lymphocyte cell line, PMID 24816145